ITPR3: innate immunity interactions
Curated in InnateDB. Organism: Homo sapiens.

- HSP90B1 interacts with ITPR3 (physical association). cross-linking study, kidney cell line, PMID 19147678; anti bait coimmunoprecipitation, kidney cell line, PMID 19147678